Nogales2020 - Genome-scale metabolic network of Pseudomonas putida (iJN1462) (BioModels BIOMD0000001093): Tropane, piperidine and pyridine alkaloid biosynthesis
Organism: Pseudomonas putida
5 reactions and 5 genes.
The model assigns no subsystems; reactions are grouped by the KEGG pathway of their KEGG reaction, so a group may be only a fragment of its pathway.

reaction | equation | compartment | EC | gene rule | PMID
PPD2CSPp spontaneous cyclization reaction | 6-Amino-2-oxohexanoate <-> Delta1-Piperideine-2-carboxylate + H2O | cytosol | - | PP_s0001 | -
L PipecolateNADP 2 oxidoreductase | Delta1-Piperideine-2-carboxylate + H+ + NADPH -> L-pipecolic acid; piperidine-2-carboxylic acid + NADP+ | cytosol | 1.5.1.1, 1.5.1.25, 1.5.1.21 | dpkA [PP_3591] | -
Lysine decarboxylase | H+ + L-Lysine -> 1,5-Diaminopentane + CO2 | cytosol | 4.1.1.18 | ldcC [PP_4140] | -
Phenylalanine transaminase | 2-Oxoglutarate + L-Phenylalanine <-> L-Glutamate + Phenylpyruvate | cytosol | 2.6.1.57, 2.6.1.5, 2.6.1.9, 2.6.1.1 | tyrB [PP_1972] or amaC [PP_3590] | -
AAPSAS | H2O + H+ + 2,3,4,5-Tetrahydropyridine-2-carboxylate <-> L 2 Aminoadipate 6 semialdehyde | cytosol | 1.4.1.18, 1.2.1.31 | PP_s0001 | -